1-hexadecanoylglycerol (cpd40251) in ModelSEED biochemistry

formula C19H38O4, charge 0; SMILES CCCCCCCCCCCCCCCC(=O)OCC(O)CO; InChIKey QHZLMUACJMDIAE-UHFFFAOYSA-N

Synonyms: 1-palmitoylglycerol; glycerol 1-monopalmitate; glycerol 3-palmitate; glyceryl palmitate; hexadecanoic acid, 2,3-dihydroxypropyl ester; palmitin, 1-mono

ChEBI 69081

Consumed in:
- Oleoyl-CoA + 1-hexadecanoylglycerol <=> CoA + 1-hexadecanoyl-2-(9Z-octadecenoyl)glycerol (rxn50761)
- H2O + 1-hexadecanoylglycerol => H+ + Glycerol + Palmitate (rxn51097)